Characterised fungal biosynthetic genes: erinacine A (FunBGCs)

Organism: Hericium erinaceus NTHE2

Genes, in cluster order
- eriL (BBN60753.1): acetyltransferase EriL

References: PMID 31535864